Top canonical pathways assigned by the ingenuity pathway analysis for the 17 differentially expressed proteins expressed in individuals with and without TC
Comparative analysis of the serum proteome profiles of thyroid cancer: An initial focus on the lipid profile. Dandan Li, et al. Oncol Lett. 2019 Sep;18(3):3349-3357. PMC6706610, F3

Top canonical pathways assigned by the ingenuity pathway analysis for the 17 differentially expressed proteins expressed in individuals with and without TC. The canonical pathway of LXR/RXR activation is presented. Each line and arrow indicates a known functional or physical interaction. Green colored shapes indicate the downregulated expression of a pathway-associated protein. Solid lines indicate direct interactions and dashed lines indicate indirect interactions. LXR/RXR, liver X receptor/retinoid X receptor.
